Vinorine (cpd08611) in ModelSEED biochemistry

formula C21H22N2O2, charge 0, mass 334.0; SMILES C/C=C1/CN2[C@H]3C[C@@H]1C1[C@@H](OC(C)=O)[C@@]4(C[C@@H]12)C3=Nc1ccccc14; InChIKey CLDVMRAEPFQOSD-WEOXKLFPSA-N

Synonyms: 22-norajmala-1,19-dien-17alpha-yl acetate

KEGG C11807; MetaCyc VINORINE; ChEBI 16791

Formed in:
- Acetyl-CoA + 16-Epivellosimine <=> CoA + Vinorine (rxn04106, EC 2.3.1.160)
- Acetyl-CoA + Vellosimine <=> CoA + Vinorine (rxn49589)
Consumed in:
- NADPH + O2 + H+ + Vinorine => H2O + NADP + Vomilenine (rxn04107, EC 1.14.13.75)
- O2 + Vinorine + Reduced flavin <=> H2O + H+ + Vomilenine + Flavin (rxn41250, EC 1.14.14.104)
- O2 + Vinorine + reduced [NADPH--hemoprotein reductase] <=> H2O + H+ + Vomilenine + oxidized [NADPH--hemoprotein reductase] (rxn49126)
- O2 + Vinorine + Reduced flavin <=> H2O + H+ + Flavin + 21-epi-vomilenine (rxn60433)